A KEGG ortholog group

Functional classification
KEGG Orthology (KO) > Brite Hierarchies > Protein families: signaling and cellular processes > Secretion system
Secretion system > Type VI secretion system > Imp/Vas secretion system core components

This ortholog is type VI secretion system protein ImpG.
KEGG ortholog K11896
Symbol: impG, vasA

Genes in model organisms
Pseudomonas aeruginosa PAO1: PA0088, PA1660, PA2369

Cross-references
COG: COG3519
TC: 3.A.23.1

References
Filloux A et al. The bacterial type VI secretion machine: yet another player for protein transport across membranes. Microbiology 154:1570-83 (2008) doi:10.1099/mic.0.2008/016840-0
Coulthurst SJ. The Type VI secretion system - a widespread and versatile cell targeting system. Res Microbiol 164:640-54 (2013) doi:10.1016/j.resmic.2013.03.017
